avermitilol biosynthetic gene cluster from Streptomyces avermitilis MA-4680 = NBRC 14893 (MIBiG BGC0000683)

Organism: Streptomyces avermitilis MA-4680 = NBRC 14893 (NCBI taxon 227882)
Biosynthetic class: terpene
Locus: BA000030.3, positions 86073-87080
Annotation: completeness unknown, quality questionable.

Compounds
avermitilol: C15H26O, 222.1984 Da; SMILES [H][C@@]12CC[C@]3(C)[C@@H](O)CC[C@@H](C)[C@@]3([H])[C@]1([H])C2(C)C; database ids npatlas:NPA019411

Genes, in cluster order
tpc1 (SAV_76, BAC67785.1; 335 aa, + strand): putative terpene cyclase. predicted role: biosynthetic; domains Terpene_synth_C

References: PMID 20536237